OptFlux repository model iCY1106: Metabolism of other amino acids:D-Arginine and D-ornithine metabolism
Organism: an organism that the file does not name
8 reactions and 2 genes.

reaction | equation | compartment | EC | gene rule | PMID
glutamate dehydrogenase [NAD(P)[c] +] | H2O + oxygen + D-Ornithine => hydrogen peroxide + ammonia + 5-Amino-2-oxopentanoic acid | cytoplasm | 1.4.3.3 | MA-055-204 | -
glutamate dehydrogenase [NAD(P)[c] +] | H2O + oxygen + D-Arginine => hydrogen peroxide + ammonia + 5-Guanidino-2-oxopentanoate | cytoplasm | 1.4.3.3 | MA-055-204 | -
glutamate dehydrogenase [NAD(P)[p] +] | H2O + oxygen + D-Arginine => hydrogen peroxide + ammonia + 5-Guanidino-2-oxopentanoate | peroxisome | 1.4.3.3 | MA-055-204 | -
glutamate dehydrogenase [NAD(P)[p] +] | H2O + oxygen + D-Ornithine => hydrogen peroxide + ammonia + 5-Amino-2-oxopentanoic acid | peroxisome | 1.4.3.3 | MA-055-204 | -
glutamate dehydrogenase [NAD(P)[e] +] | H2O + oxygen + D-Arginine => ammonia + hydrogen peroxide + 5-Guanidino-2-oxopentanoate | extracellular | 1.4.3.3 | MA-210-230 | -
glutamate dehydrogenase [NAD(P)[e] +] | H2O + oxygen + D-Ornithine => ammonia + hydrogen peroxide + 5-Amino-2-oxopentanoic acid | extracellular | 1.4.3.3 | MA-210-230 | -
glutamate dehydrogenase [NAD(P)[m] +] | H2O + oxygen + D-Arginine => hydrogen peroxide + ammonia + 5-Guanidino-2-oxopentanoate | mitochondrion | 1.4.3.3 | MA-055-204 | -
glutamate dehydrogenase [NAD(P)[m] +] | H2O + oxygen + D-Ornithine => hydrogen peroxide + ammonia + 5-Amino-2-oxopentanoic acid | mitochondrion | 1.4.3.3 | MA-055-204 | -

Genes: MA-055-204, MA-210-230